10,11-dehydrocurvularin biosynthetic gene cluster (FunBGCs FBGC00080)

Organism: Aspergillus terreus AH-02-30-F7
Core enzymes: NR-PKS, HR-PKS

Genes, in cluster order
- curS2 (AGC95321.1): polyketide synthase CurS2
- curR (AGC95322.1): transcription factor CurR
- curE (AGC95323.1): major facilitator superfamily transporter CurE
- curS1 (AGC95324.1): polyketide synthase CurS1

References: PMID 23335766, doi:10.1128/AEM.03334-12